Organism: Herminiimonas arsenicoxydans

Sub-pathway: AMP from IMP
Step 1 of 2: Adenylosuccinate synthetase, gene purA (HEAR1275), UniProt A4G4L2, EC 6.3.4.4
  IMP + L-aspartate + GTP = N(6)-(1,2-dicarboxyethyl)-AMP + GDP + phosphate + 2 H(+) [RHEA:15753]
  Cofactors: Mg(2+)
  Location: Cytoplasm
  Evidence for the pathway: by sequence model

Pathway: AMP biosynthesis via de novo pathway (purine metabolism) in Herminiimonas arsenicoxydans.
